Organism: Mus musculus

Receptors in cell-cell communication lists:
- Oprk1 (Kappa-type opioid receptor): listed by Baccin 2020, Cain 2020, CellChatDB v2, CellTalkDB, ConnectomeDB2025, LIANA mouse consensus, NeuronChatDB, NicheNet v1, Skelly 2018, Yuzwa 2016; OPIOID signalling; secreted signaling; KEGG: mmu04080; Neuropeptide; inferred from the human pair; secreted ligand; curators' verdict: not expressed; PMID 28425121, 30138645, 39009835, 7869844, 8170987, 7624359, 9686407, 9262330, 1967312
- Oprd1 (Delta-type opioid receptor): listed by Baccin 2020, Cain 2020, CellChatDB v2, ConnectomeDB2025, LIANA mouse consensus, NeuronChatDB, NicheNet v1, Skelly 2018; OPIOID signalling; secreted signaling; KEGG: mmu04080; Neuropeptide; inferred from the human pair; secreted ligand; curators' verdict: not expressed; PMID 8624732, 9686407
- Oprm1 (Mu-type opioid receptor): listed by Baccin 2020, Cain 2020, CellChatDB v2, ConnectomeDB2025, LIANA mouse consensus, NeuronChatDB, NicheNet v1, Skelly 2018; OPIOID signalling; secreted signaling; KEGG: mmu04080; Neuropeptide; inferred from the human pair; secreted ligand; curators' verdict: not expressed; PMID 9689128, 9686407
- Oprl1 (Nociceptin receptor): listed by CellChatDB v2, LIANA mouse consensus, NicheNet v1; OPIOID signalling; secreted signaling; KEGG: mmu04080; predicted
- Ackr3 (Atypical chemokine receptor 3): listed by ConnectomeDB2025, NicheNet v1; inferred from the human pair; predicted; PMID 32561830
- Adra2a (Alpha-2A adrenergic receptor): listed by LIANA mouse consensus, NicheNet v1; predicted
- Grm7 (Metabotropic glutamate receptor 7): listed by LIANA mouse consensus, NicheNet v1; predicted
- Mtnr1a (Melatonin receptor type 1A): listed by LIANA mouse consensus, NicheNet v1; predicted
- Adora1 (Adenosine receptor A1): listed by NicheNet v1; predicted
- Adora3 (Adenosine receptor A3): listed by NicheNet v1; predicted
- Adra2b (Alpha-2B adrenergic receptor): listed by NicheNet v1; predicted
- Adra2c (Alpha-2C adrenergic receptor): listed by NicheNet v1; predicted
- Agtr2 (Type-2 angiotensin II receptor): listed by NicheNet v1; predicted
- Aplnr (Apelin receptor): listed by NicheNet v1; predicted
- Bdkrb1 (B1 bradykinin receptor): listed by NicheNet v1; predicted
- Bdkrb2 (B2 bradykinin receptor): listed by NicheNet v1; predicted
- C3ar1 (C3a anaphylatoxin chemotactic receptor): listed by NicheNet v1; predicted
- C5ar1 (C5a anaphylatoxin chemotactic receptor 1): listed by NicheNet v1; predicted
- Casr (Extracellular calcium-sensing receptor): listed by NicheNet v1; predicted
- Ccr1 (C-C chemokine receptor type 1): listed by NicheNet v1; predicted
- Ccr10 (C-C chemokine receptor type 10): listed by NicheNet v1; predicted
- Ccr2 (C-C chemokine receptor type 2): listed by NicheNet v1; predicted
- Ccr3 (Probable C-C chemokine receptor type 3): listed by NicheNet v1; predicted
- Ccr4 (C-C chemokine receptor type 4): listed by NicheNet v1; predicted
- Ccr5 (C-C chemokine receptor type 5): listed by NicheNet v1; predicted
- Ccr6 (C-C chemokine receptor type 6): listed by NicheNet v1; predicted
- Ccr7 (C-C chemokine receptor type 7): listed by NicheNet v1; predicted
- Ccr8 (C-C chemokine receptor type 8): listed by NicheNet v1; predicted
- Ccr9 (C-C chemokine receptor type 9): listed by NicheNet v1; predicted
- Chrm2 (Muscarinic acetylcholine receptor M2): listed by NicheNet v1; predicted
- Chrm4 (Muscarinic acetylcholine receptor M4): listed by NicheNet v1; predicted
- Cnr1 (Cannabinoid receptor 1): listed by NicheNet v1; predicted
- Cnr2 (Cannabinoid receptor 2): listed by NicheNet v1; predicted
- Cxcr1 (C-X-C chemokine receptor type 1): listed by NicheNet v1; predicted
- Cxcr2 (C-X-C chemokine receptor type 2): listed by NicheNet v1; predicted
- Cxcr3 (C-X-C chemokine receptor type 3): listed by NicheNet v1; predicted
- Cxcr4 (C-X-C chemokine receptor type 4): listed by NicheNet v1; predicted
- Cxcr5 (C-X-C chemokine receptor type 5): listed by NicheNet v1; predicted
- Cxcr6 (C-X-C chemokine receptor type 6): listed by NicheNet v1; predicted
- Drd2 (Dopamine receptor D2): listed by NicheNet v1; predicted
- Drd3 (Dopamine receptor D3): listed by NicheNet v1; predicted
- Drd4 (Dopamine receptor D4): listed by NicheNet v1; predicted
- Fpr1 (N-formyl peptide receptor 1): listed by NicheNet v1; predicted
- Fpr2 (Formyl peptide receptor 2): listed by NicheNet v1; predicted
- Gabbr1 (Gamma-aminobutyric acid type B receptor subunit 1): listed by NicheNet v1; predicted
- Gabbr2 (Gamma-aminobutyric acid type B receptor subunit 2): listed by NicheNet v1; predicted
- Galr1 (Galanin receptor type 1): listed by NicheNet v1; predicted
- Galr2 (Galanin receptor type 2): listed by NicheNet v1; predicted
- Galr3 (Galanin receptor type 3): listed by NicheNet v1; predicted
- Gnat2 (Guanine nucleotide-binding protein G(t) subunit alpha-2): listed by NicheNet v1; predicted
- Gper1 (G protein-coupled estrogen receptor 1): listed by NicheNet v1; predicted
- Gpr17 (Uracil nucleotide/cysteinyl leukotriene receptor): listed by NicheNet v1; predicted
- Gpr18 (N-arachidonyl glycine receptor): listed by NicheNet v1; predicted
- Gpr55 (G protein-coupled receptor 55): listed by NicheNet v1; predicted
- Grm2 (Metabotropic glutamate receptor 2): listed by NicheNet v1; predicted
- Grm3 (Metabotropic glutamate receptor 3): listed by NicheNet v1; predicted
- Grm4 (Metabotropic glutamate receptor 4): listed by NicheNet v1; predicted
- Grm6 (Metabotropic glutamate receptor 6): listed by NicheNet v1; predicted
- Grm8 (Metabotropic glutamate receptor 8): listed by NicheNet v1; predicted
- Hcar1 (Hydroxycarboxylic acid receptor 1): listed by NicheNet v1; predicted
- Hcar2 (Hydroxycarboxylic acid receptor 2): listed by NicheNet v1; predicted
- Hrh3 (Histamine H3 receptor): listed by NicheNet v1; predicted
- Hrh4 (Histamine H4 receptor): listed by NicheNet v1; predicted
- Htr1a (5-hydroxytryptamine receptor 1A): listed by NicheNet v1; predicted
- Htr1b (5-hydroxytryptamine receptor 1B): listed by NicheNet v1; predicted
- Htr1d (5-hydroxytryptamine receptor 1D): listed by NicheNet v1; predicted
- Htr1f (5-hydroxytryptamine receptor 1F): listed by NicheNet v1; predicted
- Htr5a (5-hydroxytryptamine receptor 5A): listed by NicheNet v1; predicted
- Lpar1 (Lysophosphatidic acid receptor 1): listed by NicheNet v1; predicted
- Lpar2 (Lysophosphatidic acid receptor 2): listed by NicheNet v1; predicted
- Lpar3 (Lysophosphatidic acid receptor 3): listed by NicheNet v1; predicted
- Lpar5 (Lysophosphatidic acid receptor 5): listed by NicheNet v1; predicted
- Mchr1 (Melanin-concentrating hormone receptor 1): listed by NicheNet v1; predicted
- Mtnr1b (Melatonin receptor type 1B): listed by NicheNet v1; predicted
- Nmur1 (Neuromedin-U receptor 1): listed by NicheNet v1; predicted
- Nmur2 (Neuromedin-U receptor 2): listed by NicheNet v1; predicted
- Npbwr1 (Neuropeptides B/W receptor type 1): listed by NicheNet v1; predicted
- Npy1r (Neuropeptide Y receptor type 1): listed by NicheNet v1; predicted
- Npy2r (Neuropeptide Y receptor type 2): listed by NicheNet v1; predicted
- Npy4r (Neuropeptide Y receptor type 4): listed by NicheNet v1; predicted
- Npy5r (Neuropeptide Y receptor type 5): listed by NicheNet v1; predicted
- Oxgr1 (2-oxoglutarate receptor 1): listed by NicheNet v1; predicted
- P2ry12 (P2Y purinoceptor 12): listed by NicheNet v1; predicted
- P2ry13 (P2Y purinoceptor 13): listed by NicheNet v1; predicted
- P2ry14 (P2Y purinoceptor 14): listed by NicheNet v1; predicted
- P2ry4 (P2Y purinoceptor 4): listed by NicheNet v1; predicted
- Ptgdr2 (Prostaglandin D2 receptor 2): listed by NicheNet v1; predicted
- Ptger3 (Prostaglandin E2 receptor EP3 subtype): listed by NicheNet v1; predicted
- Rxfp3 (Relaxin-3 receptor 1): listed by NicheNet v1; predicted
- Rxfp4 (Relaxin-3 receptor 2): listed by NicheNet v1; predicted
- S1pr1 (Sphingosine 1-phosphate receptor 1): listed by NicheNet v1; predicted
- S1pr2 (Sphingosine 1-phosphate receptor 2): listed by NicheNet v1; predicted
- S1pr3 (Sphingosine 1-phosphate receptor 3): listed by NicheNet v1; predicted
- S1pr4 (Sphingosine 1-phosphate receptor 4): listed by NicheNet v1; predicted
- S1pr5 (Sphingosine 1-phosphate receptor 5): listed by NicheNet v1; predicted
- Sstr1 (Somatostatin receptor type 1): listed by NicheNet v1; predicted
- Sstr2 (Somatostatin receptor type 2): listed by NicheNet v1; predicted
- Sstr3 (Somatostatin receptor type 3): listed by NicheNet v1; predicted
- Sstr4 (Somatostatin receptor type 4): listed by NicheNet v1; predicted
- Sstr5 (Somatostatin receptor type 5): listed by NicheNet v1; predicted
- Sucnr1 (Succinate receptor 1): listed by NicheNet v1; predicted
- Tas2r108: listed by NicheNet v1; predicted
- Tas2r114 (Taste receptor type 2 member 114): listed by NicheNet v1; predicted
- Tas2r118: listed by NicheNet v1; predicted
- Tas2r119 (Taste receptor type 2 member 119): listed by NicheNet v1; predicted
- Tas2r120 (Taste receptor type 2 member 120): listed by NicheNet v1; predicted
- Tas2r121: listed by NicheNet v1; predicted
- Tas2r126: listed by NicheNet v1; predicted
- Tas2r130: listed by NicheNet v1; predicted
- Tas2r135 (Taste receptor type 2 member 135): listed by NicheNet v1; predicted
- Tas2r136 (Taste receptor type 2 member 136): listed by NicheNet v1; predicted
- Tas2r137: listed by NicheNet v1; predicted
- Tas2r138: listed by NicheNet v1; predicted
- Tas2r139: listed by NicheNet v1; predicted
- Tas2r140 (Taste receptor type 2 member 140): listed by NicheNet v1; predicted
- Tas2r144: listed by NicheNet v1; predicted

Ligand: Pdyn
Protein name: Proenkephalin-B